Curated chemical-gene interactions, Comparative Toxicogenomics Database
Organism: Danio rerio

The compound results in increased expression of mRNA:
- cyp2k18, gsr (PMID 28069987)

The compound results in decreased expression of mRNA:
- fabp10a (PMID 25663337)

Interactions in context:
- the compound binds to and results in increased activity of THRB protein (PMID 33049310)

Effects on cell and tissue processes:
- the compound affects embryonic organ development, in Embryo, Nonmammalian, Liver (PMID 25663337)

Compound: Troglitazone (MeSH D000077288)
